Candidate Homo sapiens genes, from OCR of the figure and alias matching: SNRPD2, WDR46, IRAK2, FBLN1, RPN2, LDHD, RPS6, RPL18, MYL6, FBL, NPM1, RPL22L1, MYBL2, TPM1, MYLK, RPS19, FBLN2, RPL35, LDHB, AURKB, CENPE, RRP12, RPL12, ACE, MCM4, CKS2, GSN, CCL13, CXCL2, P2RY1, PLK1, CCT2, AGT, CNN2, QPCT, CDC20, CND, E2F1, CCL5, CXCL16, TUBA4A, CCL28, ADRA2A, LCN2, CTSS, CCND2, CDC25B, GGH, CHI3L1, CBX3, PRDX6, B2M, MYC, GSTA1, CDKN2B, VEGFA, SERPINE2, TFRC, ADAMTS1, C7, FGFR4, CALU, ETS2, THBS2, CLU, APOB, FGFR2, SERPINE1, DPT, ITGA6, MMP3, PLOD3, DCN, SPP1, CD36, A2M, IGFBP3, BMP4, MMP7, ITGA2, RHOD, BMP7, SERPINH1, MMP12, MSX2, GZMA, POSTN, CLDN8, MMP11, COL3A1, CENPF, KIF2C, PCNA, CXCL8, UBE2C, CCNA2

Caption: Protein-protein interaction (PPI) of differentially expressed aging-related genes. (A) In the PPI network, the darker the color was, the greater the number of neighboring nodes was. (B) Top 30 genes with the most neighboring nodes. (C) The first MCODE component identified in this gene list and pathway and process enrichment analysis of this MCODE component was significantly related to the cell cycle.
Paper: The aging-related risk signature in colorectal cancer. Taohua Yue, et al. Aging (Albany NY). 2021 Mar 15;13(5):7330-7349. PMC7993742, F3
Pathway figure: Protein-protein interaction (PPI) of differentially expressed aging-related genes
